angolamycin biosynthetic gene cluster from Streptomyces eurythermus (MIBiG BGC0000018)

Organism: Streptomyces eurythermus (NCBI taxon 42237)
Biosynthetic class: PKS
Locus: EU220288.1
Annotation: completeness unknown, quality questionable.

Compounds
- angolamycin: C46H77NO17, 915.5192 Da; SMILES CCC1C(C2C(O2)(/C=C/C(=O)C(CC(C(C(C(CC(=O)O1)O)C)OC3CC(C(C(O3)C)OC4CC(C(C(O4)C)O)(C)O)N(C)C)CC=O)C)C)COC5C(C(C(C(O5)C)O)OC)OC; bioactivity: antibacterial; database ids pubchem:6438267

Genes, in cluster order
- angAI (ABY21538.1; 4436 aa, + strand): AngAI. predicted role: biosynthetic; domain order PKS_KS(Hybrid-KS) - PKS_AT - PKS_PP - PKS_KS(Modular-KS) - PKS_AT - PKS_KR - PKS_PP - PKS_KS(Modular-KS) - PKS_AT - PKS_DH - PKS_KR - PKS_PP - PKS_Docking_Cterm
- angAII (ABY21539.1; 2086 aa, + strand): AngAII. predicted role: biosynthetic; domain order PKS_Docking_Nterm - PKS_KS(Modular-KS) - PKS_AT - PKS_DH - PKS_KR - PKS_PP - PKS_Docking_Cterm
- angAIII (ABY21540.1; 3850 aa, + strand): AngAIII. predicted role: biosynthetic; domain order PKS_Docking_Nterm - PKS_KS(Modular-KS) - PKS_AT - PKS_KR - ACP - PKS_KS(Modular-KS) - PKS_AT - PKS_DH - PKS_ER - PKS_KR - PKS_PP - PKS_Docking_Cterm
- angAIV (ABY21541.1; 1576 aa, + strand): AngAIV. predicted role: biosynthetic; domain order PKS_Docking_Nterm - PKS_KS(Modular-KS) - PKS_AT - PKS_DHt - PKS_KR - PKS_PP - PKS_Docking_Cterm
- angAV (ABY21542.1; 2004 aa, + strand): AngAV. predicted role: biosynthetic; domain order PKS_KS(Modular-KS) - PKS_AT - PKS_KR - ACP - Thioesterase

References: PMID 18802638